Text mining of the figure suggests these Homo sapiens genes: PAX7, HGF, IGF1, SF, MYF5

Caption: Model for the development, activation, and maintenance of the satellite cell. Upon skeletal muscle injury, quiescent satellite cells expressing Pax-7 and Foxk1 are activated to proliferate, up-regulating the myogenic determination factors, MyoD and Myf-5 [-], the myoblast marker desmin [,], and Wnts 5a and 5b []. Satellite cell activation is regulated by the Notch signaling pathway [], and proliferation is stimulated by a number of growth factors, including basic FGF, insulin-like growth factor-1, and HGF/SF [,,]. Transition from proliferation to differentiation, which is accompanied by the down-regulation of Pax-7 [] and up-regulation of Myogenin and MRF-4 [,,], is dependent on both MyoD [] and the Foxk1 pathway [,]. Candidate satellite cell progenitors, which must activate Pax-7 for satellite cell development [], include embryonic myoblast precursors, fetal myoblasts, and vessel-associated mesoangioblasts, the latter of which exhibits strong myogenic potential [-]. Additionally, bone marrow-derived (BMD) stem cells can contribute directly to quiescent satellite cells and regenerating muscle fibers following injury [,,], and muscle SP cells have been used with some success in myoblast transplantation experiments into dystrophic muscle [,]. Importantly, members of the Wnt family of secreted glycoproteins can convert SP cells favoring the hematopoietic fate into highly myogenic cells [].
Paper: Skeletal muscle stem cells. Jennifer CJ Chen, et al. Reprod Biol Endocrinol. 2003;1:101-101. PMC305326, F1
Pathway figure: The development, activation, and maintenance of the satellite cell
